Cysteine
Daphnia magna, Comparative Toxicogenomics Database, MeSH D003545

Effects on cell and tissue processes:
- [ammonium 2,3,3,3-tetrafluoro-2-(heptafluoropropoxy)-propanoate results in decreased cysteine biosynthetic process] which results in decreased abundance of Cysteine, in Embryo, Nonmammalian (PMID 35661729)
- [perfluorooctane sulfonic acid results in decreased cysteine biosynthetic process] which results in decreased abundance of Cysteine, in Embryo, Nonmammalian (PMID 35661729)
